SH3BP5L (SH3-binding domain protein 5-like)
Signalling relations curated in SPIKE. Organism: Homo sapiens.

Interacts with: PLEKHA5 (Y2H) [PMID 20936779]; YWHAG (Y2H) [PMID 15324660, 17145710]; YWHAZ [PMID 15161933]; YWHAB (Y2H) [PMID 17145710]